# Prkcz, protein kinase C, zeta (Rattus norvegicus)

Lipid-related gene in the LIPID MAPS Proteome Database (LMP012518). Gene ID 25522. UniProt P09217.

Synonyms: Pkcz; r14-3-3; 14-3-3-zetaisoform;
Alternate names: protein kinase C zeta type; nPKC-zeta; 14 - 3 - 3 - zeta isoform;
Map Location: 5q36
EC Number: 2.7.11.13
Summary: may play an important role in insulin resistance in skeletal muscle and adipose tissue; mediates matrix metalloproteinase-9 (MMP-9) expression in glioma cells, key process in tumor invasion, through NF-kappaB [RGD, Feb 2006]
Catalytic Activity: ATP + a protein = ADP + a phosphoprotein.
Enzyme Regulation: Atypical PKCs (PRKCI and PRKCZ) exhibit an elevated basal enzymatic activity (that may be due to the interaction with SMG1 or SQSTM1) and are not regulated by diacylglycerol, phosphatidylserine, phorbol esters or calcium ions. Two specific sites, Thr-410 (activation loop of the kinase domain) and Thr-560 (turn motif), need to be phosphorylated for its full activation. Phosphatidylinositol 3,4,5-trisphosphate might be a physiological activator (By similarity)
Function: Calcium- and diacylglycerol-independent serine/threonine-protein kinase that functions in phosphatidylinositol 3-kinase (PI3K) pathway and mitogen-activated protein (MAP) kinase cascade, and is involved in NF-kappa-B activation, mitogenic signaling, cell proliferation, cell polarity, inflammatory response and maintenance of long-term potentiation (LTP). Upon lipopolysaccharide (LPS) treatment in macrophages, or following mitogenic stimuli, functions downstream of PI3K to activate MAP2K1/MEK1-MAPK1/ERK2 signaling cascade independently of RAF1 activation. Required for insulin-dependent activation of AKT3, but may function as an adapter rather than a direct activator. Upon insulin treatment may act as a downstream effector of PI3K and contribute to the activation of translocation of the glucose transporter SLC2A4/GLUT4 and subsequent glucose transport in adipocytes. In EGF-induced cells, binds and activates MAP2K5/MEK5-MAPK7/ERK5 independently of its kinase activity and can activate JUN promoter through MEF2C. Through binding with SQSTM1/p62, functions in interleukin-1 signaling and activation of NF-kappa-B with the specific adapters RIPK1 and TRAF6. Participates in TNF-dependent transactivation of NF-kappa-B by phosphorylating and activating IKBKB kinase, which in turn leads to the degradation of NF-kappa-B inhibitors. In migrating astrocytes, forms a cytoplasmic complex with PARD6A and is recruited by CDC42 to function in the establishment of cell polarity along with the microtubule motor and dynein. In association with FEZ1, stimulates neuronal differentiation in PC12 cells. In the inflammatory response, is required for the T-helper 2 (Th2) differentiation process, including interleukin production, efficient activation of JAK1 and the subsequent phosphorylation and nuclear translocation of STAT6. May be involved in development of allergic airway inflammation (asthma), a process dependent on Th2 immune response. In the NF-kappa-B-mediated inflammatory response, can relieve SETD6-dependent repression of NF-kappa-B target genes by phosphorylating the RELA subunit at 'Ser-311'. Necessary and sufficient for LTP maintenance in hippocampal CA1 pyramidal cells. In vein endothelial cells treated with the oxidant peroxynitrite, phosphorylates STK11 leading to nuclear export of STK11, subsequent inhibition of PI3K/Akt signaling, and increased apoptosis. {ECO:0000269 PubMed:10022904, ECO:0000269 PubMed:10747026, ECO:0000269 PubMed:11158308, ECO:0000269 PubMed:11525734, ECO:0000269 PubMed:11914719, ECO:0000269 PubMed:8378304, ECO:0000269 PubMed:8557035, ECO:0000269 PubMed:9177193, ECO:0000269 PubMed:9374484}.
Ptm: CDH5 is required for its phosphorylation at Thr-410. Phosphorylated by protein kinase PDPK1; phosphorylation is inhibited by the apoptotic C-terminal cleavage product of PKN2. Phosphorylation at Thr-410 by PI3K activates the kinase (By similarity)
Similarity: Belongs to the protein kinase superfamily. AGC Ser/Thr protein kinase family. PKC subfamily
Similarity: Contains 1 AGC-kinase C-terminal domain
Similarity: Contains 1 OPR domain
Similarity: Contains 1 phorbol-ester/DAG-type zinc finger
Similarity: Contains 1 protein kinase domain
Subcellular Location: Cytoplasm {ECO:0000269 PubMed:12431995, ECO:0000269 PubMed:9177193}. Endosome . Cell junction . Note=In the retina, localizes in the terminals of the rod bipolar cells. Associated with endosomes. Presence of KRIT1, CDH5 and RAP1B is required for its localization to the cell junction (By similarity)
Subunit: Interacts with PARD6A, PARD6B and PARD6G. Part of a complex with PARD3, PARD6A or PARD6B or PARD6G and CDC42 or RAC1. Interacts with ADAP1/CENTA1 (By similarity). Forms a ternary complex with SQSTM1 and KCNAB2. Forms another ternary complex with SQSTM1 and GABRR3. Forms a complex with SQSTM1 and MAP2K5. Interacts (via the protein kinase domain) with WWC1. Forms a tripartite complex with WWC1 and DDR1, but predominantly in the absence of collagen. Component of the Par polarity complex, composed of at least phosphorylated PRKCZ, PARD3 and TIAM1. Interacts with PDPK1 (via N-terminal region) (By similarity)
KEGG pathways: Chemokine signaling pathway; Endocytosis; Hippo signaling pathway; Insulin signaling pathway; PI3K-Akt signaling pathway; Platelet activation; Rap1 signaling pathway; Tight junction; Type II diabetes mellitus
Reactome pathways: Disease; GPVI-mediated activation cascade; Hemostasis; Loss of Function of SMAD2/3 in Cancer; Loss of Function of SMAD4 in Cancer; Loss of Function of TGFBR1 in Cancer; Loss of Function of TGFBR2 in Cancer; Platelet activation, signaling and aggregation; Signaling by TGF-beta Receptor Complex; Signaling by TGF-beta Receptor Complex in Cancer; Signaling by VEGF; Signal Transduction; SMAD2/3 MH2 Domain Mutants in Cancer; SMAD2/3 Phosphorylation Motif Mutants in Cancer; SMAD4 MH2 Domain Mutants in Cancer; TGF-beta receptor signaling in EMT (epithelial to mesenchymal transition); TGFBR1 KD Mutants in Cancer; TGFBR1 LBD Mutants in Cancer; TGFBR2 Kinase Domain Mutants in Cancer; TGFBR2 MSI Frameshift Mutants in Cancer; VEGFA-VEGFR2 Pathway; VEGFR2 mediated cell proliferation
GO function: 14-3-3 protein binding (IPI); ATP binding (IDA); phospholipase binding (IPI); potassium channel regulator activity (IMP); protein domain specific binding (IPI); protein kinase activity (TAS); protein kinase binding (IPI); protein kinase C activity (IDA); protein serine/threonine kinase activity (IDA); zinc ion binding (IEA)
GO process: actin cytoskeleton reorganization (IMP); activation of phospholipase D activity (IMP); activation of protein kinase B activity (IMP); cell migration (IMP); cell surface receptor signaling pathway (IMP); cellular protein localization (IMP); cellular response to insulin stimulus (IMP); establishment of cell polarity (IMP); inflammatory response (IEA); insulin receptor signaling pathway (IMP); intracellular signal transduction (IDA); long-term memory (IMP); long-term synaptic potentiation (IMP); membrane depolarization (IMP); membrane hyperpolarization (IMP); microtubule cytoskeleton organization (IEA); negative regulation of apoptotic process (IDA); negative regulation of hydrolase activity (IDA); negative regulation of insulin receptor signaling pathway (IEA); negative regulation of peptidyl-tyrosine phosphorylation (IEA); negative regulation of protein complex assembly (IEA); neuron projection extension (IEA); peptidyl-serine phosphorylation (IDA); positive regulation of cell-matrix adhesion (IMP); positive regulation of cell proliferation (IMP); positive regulation of ERK1 and ERK2 cascade (IMP); positive regulation of excitatory postsynaptic membrane potential (IDA); positive regulation of glucose import (IMP); positive regulation of insulin receptor signaling pathway (IMP); positive regulation of interleukin-10 secretion (ISS); positive regulation of interleukin-13 secretion (ISS); positive regulation of interleukin-4 production (ISS); positive regulation of interleukin-5 secretion (ISS); positive regulation of NF-kappaB transcription factor activity (IMP); positive regulation of protein transport (IMP); positive regulation of synaptic transmission (IMP); positive regulation of T-helper 2 cell cytokine production (ISS); positive regulation of T-helper 2 cell differentiation (ISS); protein heterooligomerization (IPI); protein kinase C signaling (IMP); protein localization to plasma membrane (IEA); protein phosphorylation (IDA); signal transduction (IDA); vesicle transport along microtubule (IMP)
GO component: apical cortex (IEA); apical plasma membrane (IEA); axon hillock (IEA); cell-cell junction (ISS); cell leading edge (IDA); cytoplasm (IDA); cytosol (IDA); endosome (IEA); extracellular vesicular exosome (IEA); intracellular membrane-bounded organelle (IDA); membrane raft (IDA); microtubule organizing center (IEA); myelin sheath abaxonal region (IEA); nuclear envelope (IEA); nuclear matrix (IEA); perinuclear region of cytoplasm (IDA); plasma membrane (IDA); protein complex (IDA); tight junction (IEA)
Domains: AGC-kinase, C-terminal; Diacylglycerol/phorbol-ester binding; Phox/Bem1p; Protein kinase C; Protein kinase C-like, phorbol ester/diacylglycerol-binding domain; Protein kinase domain; Protein kinase, ATP binding site; Protein kinase, C-terminal; Protein kinase-like domain; Serine/threonine-protein kinase, active site; Serine/threonine/dual specificity protein kinase, catalytic domain